Pathway figure: Photoreceptor degeneration
Paper: Age-Related Macular Degeneration: Cellular and Molecular Signaling Mechanisms. Feipeng Jiang, et al. Int J Mol Sci. 2025 Jul;26(13). PMC12249930, F5
Candidate Homo sapiens genes, from OCR of the figure and alias matching: CCR2, RPE

Caption: Mechanisms of photoreceptor degeneration. Part 1: CCL2-CCR2 axis: CCL2 recruits CCR2+ monocytes/microglia to sites of retinal injury. Infiltrating cells release proinflammatory cytokines, driving RPE and photoreceptor degeneration. Müller cell activation amplifies this cascade through CCL2 production, establishing a feedforward inflammatory loop. Part 2: mTORC1 pathway: mTORC1 hyperactivity contributes to drusen-like deposit formation, disrupting RPE-photoreceptor metabolic exchange and accelerating AMD progression. Abbreviations: AMD, age-related macular degeneration; CCL2, C-C motif chemokine ligand 2; CCR2, C-C chemokine receptor type 2; HIF1-α, hypoxia-inducible factor 1-alpha; mTORC1, mechanistic target of rapamycin complex 1; RPE, retinal pigment epithelium; SREBP2, sterol regulatory element-binding protein 2
